Glycolysis/Gluconeogenesis in Thermotoga maritima MSB8
Subsystem of iLJ478, a genome-scale metabolic model of Thermotoga maritima MSB8. It holds 13 reactions and 13 genes.

reaction | equation | compartment | EC | gene rule | PMID
ENO: Enolase | D-Glycerate 2-phosphate <=> H2O + Phosphoenolpyruvate | cytosol | 4.2.1.11 | eno [TM0877] | -
PYK: Pyruvate kinase | ADP + H+ + Phosphoenolpyruvate => ATP + Pyruvate | cytosol | 2.7.1.40 | TM0208 | -
PPDK: Pyruvate,phosphate dikinase. | ATP + Phosphate + Pyruvate => AMP + H+ + Phosphoenolpyruvate + Diphosphate | cytosol | 2.7.9.1 | TM0272 | -
HEX1: Hexokinase (D-glucose:ATP) | ATP + D-Glucose => ADP + D-Glucose 6-phosphate + H+ | cytosol | 2.7.1.1, 2.7.1.2 | TM1469 | -
PGI: Glucose-6-phosphate isomerase | D-Glucose 6-phosphate <=> D-Fructose 6-phosphate | cytosol | 5.3.1.9 | TM1385 | -
PFK: Phosphofructokinase | ATP + D-Fructose 6-phosphate => ADP + D-Fructose 1,6-bisphosphate + H+ | cytosol | 2.7.1.11 | pfkA [TM0209] | -
FBA: Fructose-bisphosphate aldolase | D-Fructose 1,6-bisphosphate <=> Dihydroxyacetone phosphate + Glyceraldehyde 3-phosphate | cytosol | 4.1.2.13 | TM0273 | -
TPI: Triose-phosphate isomerase | Dihydroxyacetone phosphate <=> Glyceraldehyde 3-phosphate | cytosol | 5.3.1.1 | TM0689 | -
GAPD: Glyceraldehyde-3-phosphate dehydrogenase | Glyceraldehyde 3-phosphate + NAD+ + Phosphate <=> 3-Phospho-D-glyceroyl phosphate + H+ + NADH | cytosol | 1.2.1.12, 1.2.1.59 | TM0688 | -
PGK: Phosphoglycerate kinase | 3-Phospho-D-glycerate + ATP <=> 3-Phospho-D-glyceroyl phosphate + ADP | cytosol | 2.7.2.3 | TM0689 | -
FBP: Fructose-bisphosphatase | D-Fructose 1,6-bisphosphate + H2O => D-Fructose 6-phosphate + Phosphate | cytosol | 3.1.3.11 | TM1415 | -
PFK_ppi: Phosphofructokinase (ppi-dependent | D-Fructose 6-phosphate + Diphosphate => D-Fructose 1,6-bisphosphate + H+ + Phosphate | cytosol | 2.7.1.90 | TM0289 | -
PGM: Phosphoglycerate mutase | D-Glycerate 2-phosphate <=> 3-Phospho-D-glycerate | cytosol | 5.4.2.1, 5.4.2.11, 5.4.2.12 | TM1774 or TM1374 | -